IGFBP3: innate immunity interactions
Curated in InnateDB. Organism: Homo sapiens.

- IGFBP3 interacts with CEBPB (physical association; IGFBP3 dna). chromatin immunoprecipitation assay, hepatocyte, hepatoma cell line, PMID 22745191
- IGFBP3 interacts with HMGA1 (physical association; IGFBP3 dna). chromatin immunoprecipitation assay, hepatocyte, hepatoma cell line, PMID 22745191
- IGFBP3 interacts with HNF1A (physical association; IGFBP3 dna). chromatin immunoprecipitation assay, hepatocyte, hepatoma cell line, PMID 22745191
- IGFBP3 interacts with SP1 (physical association; IGFBP3 dna). chromatin immunoprecipitation assay, hepatocyte, hepatoma cell line, PMID 22745191
- IGFBP3 interacts with TP53 (physical association; IGFBP3 dna). unspecified method, PMID 9891077; chromatin immunoprecipitation assay, epithelial cell, glioblastoma cell line, PMID 18443131